potassium voltage-gated channel subfamily G member 1
KEGG ortholog K04900
Symbol: KCNG1, KV6.1

Functional classification:
KEGG Orthology (KO) > Brite Hierarchies > Protein families: signaling and cellular processes > Ion channels
Ion channels > Voltage-gated cation channels > Potassium channel, voltage-gated (Kv)

Genes in model organisms:
Homo sapiens (human): KCNG1
Mus musculus (house mouse): Kcng1
Rattus norvegicus (rat): Kcng1
Danio rerio (zebrafish): kcng1

Cross-references:
GO: 0005251
TC: 1.A.1.2

References:
Mederos Y Schnitzler M et al. Mutation of histidine 105 in the T1 domain of the potassium channel Kv2.1 disrupts heteromerization with Kv6.3 and Kv6.4. J Biol Chem 284:4695-704 (2009) doi:10.1074/jbc.M808786200
